Organism: Homo sapiens
Assembly: Heterotetramer

Components:
- GRIK3 (Glutamate receptor ionotropic, kainate 3, UniProt Q13003), 3 copies
- GRIK4 (Glutamate receptor ionotropic, kainate 4, UniProt Q16099), 3 copies

Evidence: biological system reconstruction evidence based on paralogy evidence used in manual assertion (ECO:0005546)
References: PMID 34706237

Complex: GLUK3-GLUK4 glutamate ionotropic kainate-type receptor complex
Complex Portal accession: CPX-8631
Also called: Glutamate receptor complex; KAR receptor complex; GRIK3/4 receptor complex; GluK3/K4 receptor complex

An ionotropic glutamate receptor which localizes either post-synaptically to drive synaptic depolarization or pre-synaptically to regulate neurotransmitter release. Belonging to the kainate-type glutamate receptors (KARs) sub-family, GluKs are ligand-gated cation channels activated by the neurotransmitter l-glutamate. GluKs play complex roles in neural development and CNS function.

Properties: Binding to L-glutamate results in a conformational change which leads to the opening of the cation channel. This causes the conversion of a chemical signal into an electrical impulse and an influx of calcium and sodium ions, leading to membrane depolarization. The receptor then desensitizes rapidly and enters a transient inactive state, characterized by the presence of the bound agonist. GLUK4 is an obligate heterotetramer which requires GluKs 1-3 to reach the neuronal surface. GLUK3-GLUK4 tetramers may form in a combination of a 2:2, 3:1 or 1:3 stoichiometry.

Gene Ontology: kainate selective glutamate receptor complex (GO:0032983); glutamatergic synapse (GO:0098978); glutamate receptor signaling pathway (GO:0007215); glutamate binding (GO:0016595); kainate selective glutamate receptor activity (GO:0015277)